# Calcium/calmodulin-dependent protein kinase type II subunit alpha (Calcium/calmodulin-dependent protein kinase kinase 1, CAMKK1, UniProt Q8N5S9)

Organism: Homo sapiens
Cofactors: Magnesium
EC: 2.7.11.17

## Regulation
Calcium activates (+) Calcium/calmodulin-dependent protein kinase type II subunit alpha
Calcium/calmodulin-dependent protein kinase type II subunit alpha activates (+) vesicle associated membrane protein 2

## Function
Calcium/calmodulin-dependent protein kinase that belongs to a proposed calcium-triggered signaling cascade involved in a number of cellular processes. Phosphorylates CAMK1, CAMK1D, CAMK1G and CAMK4. Involved in regulating cell apoptosis. Promotes cell survival by phosphorylating AKT1/PKB that inhibits pro-apoptotic BAD/Bcl2-antagonist of cell death